Tocopherol Biosynthetic Pathway and vte Mutations in Arabidopsis.Enzymes are indicated by black boxes, and mutations are indicated by gray letters and lines
Tocopherols Play a Crucial Role in Low-Temperature Adaptation and Phloem Loading in Arabidopsis. Hiroshi Maeda, et al. Plant Cell. 2006 Oct;18(10):2710-2732. PMC1626601, F1

Tocopherol Biosynthetic Pathway and vte Mutations in Arabidopsis.Enzymes are indicated by black boxes, and mutations are indicated by gray letters and lines. Thick arrows show the primary biosynthetic route in wild-type leaves. DMPBQ, 2,3-dimethyl-6-phytyl-1,4-benzoquinol; GGDP, geranylgeranyl diphosphate; GGDR, GGDP reductase; HGA, homogentisic acid; HPP, hydroxyphenylpyruvate; HPPD, HPP dioxygenase; HPT, HGA phytyltransferase; MPBQ, 2-methyl-6-phytyl-1,4-benzoquinol; MT, MPBQ methyltransferase; PDP, phytyl diphosphate; TC, tocopherol cyclase; γ-TMT, γ-tocopherol methyltransferase; vte1, vte2, and vte4, mutants of TC, HPT, and γ-TMT, respectively.

Text mining of the figure suggests these Homo sapiens genes: PDP1
